Module: Exosome, eukaryotes
KEGG module M00391
Type: Structural complex Pathway ko03018 Reference module
This entry has been withdrawn from the current release.

## Required orthologs, block by block
1. complex of exosome complex component CSL4 (CSL4, EXOSC1, K07573) + exosome complex component MTR3 (MTR3, EXOSC6, K12587) + exosome complex component RRP4 (RRP4, EXOSC2, K03679) + exosome complex component RRP40 (RRP40, EXOSC3, K03681) + exosome complex component RRP41 (RRP41, EXOSC4, K11600) + exosome complex component RRP42 (RRP42, EXOSC7, K12589) + exosome complex component RRP43 (RRP43, EXOSC8, K12586) + exosome complex exonuclease DIS3/RRP44 (DIS3, RRP44, K12585) + exosome complex component RRP45 (RRP45, EXOSC9, K03678) + exosome complex component RRP46 (RRP46, EXOSC5, K12590) Genes: human EXOSC1, EXOSC6, EXOSC2, EXOSC3, EXOSC4, EXOSC7, EXOSC8, DIS3, EXOSC9, EXOSC5; budding yeast CSL4, MTR3, RRP4, RRP40, SKI6, RRP42, RRP43, DIS3, RRP45, RRP46; Arabidopsis AT5G38890, RRP41L, RRP4, AT2G25355, AT4G32175, RRP41, AT3G07750, AT1G60080, EMB2763, RRP45a, CER7, AT3G46210.

## Logical definition
K07573+K12587+K03679+K03681+K11600+K12589+K12586+K12585+K03678+K12590
